Type: protein
Organism: Homo sapiens

Curated causal relations that act on it:
KDM6A (Lysine-specific demethylase 6A) increases the expression of [this protein] by transcriptional regulation.
  Evidence (PMID 24561908; Homo sapiens): Evidence for direct involvement of UTX in regulation of HOX gene activity was demonstrated through UTX knockdown experiments in HEK293T cells in which loss of UTX induced transcriptional repression of HOXA and HOXC clusters.

NOTCH1 (Neurogenic locus notch homolog protein 1) increases the expression of [this protein] by transcriptional regulation (indirect).
  Evidence (PMID 16990763; Homo sapiens, T-lymphocyte): Other than a role in t-cell development, the hox genes may be involved in alternative notchregulated processes in hematopoietic stem cells. Notch signaling is clearly important for self-renewal of hematopoietic progenitors (reviewed by radkte et al. 57). Interestingly, [this protein], a9 and a10 were found to be part of the stem cell profile'

BCOR (BCL-6 corepressor) represses the expression of [this protein] by transcriptional regulation (indirect).
  Evidence (PMID 26847029; Mus musculus): Importantly, our results showed that BCOR is a repressor of HoxA cluster of genes ([this protein], HoxA7 and HoxA9) in myeloid cells. Knock-down of [this protein], HoxA7 and HoxA9 significantly decreased the clonogenic growth of Bcor mutant and wild type cells, demonstrating the Hox genes, as targets of BCOR, played an important role in mediating BCOR's function in regulating myeloid cell proliferation.

Regulated entity: HOXA5
Identifier: P20719
Protein name: Homeobox protein Hox-A5